IGLV1-50 (Homo sapiens): relations recorded in Comparative Toxicogenomics Database

IGLV1-50 is affected by aristolochic acid A [PMID 33212167].